Pathway: peptidoglycan biosynthesis
Organism: Pseudomonas putida (Arthrobacter siderocapsulatus)

Class: Cell wall biogenesis

Member: UDP-N-acetylglucosamine 1-carboxyvinyltransferase, gene murA, UniProt Q9Z3Z6, EC 2.5.1.7
  phosphoenolpyruvate + UDP-N-acetyl-alpha-D-glucosamine = UDP-N-acetyl-3-O-(1-carboxyvinyl)-alpha-D-glucosamine + phosphate [RHEA:18681]
  Location: Cytoplasm
  Evidence for the pathway: by sequence model
